Reaction: H(+) (MNXM1) [side 1] + ADP (MNXM40333) [side 1] + cefoperazone (MNXM736483) [side 2] + phosphate (MNXM9) [side 1] = ATP (MNXM3) [side 1] + cefoperazone (MNXM736483) [side 1] + H2O (WATER) [side 1]
Mass and charge balanced. Transport between compartments.
Compounds:
- H(+) (MNXM1; mnx:PROTON), H, charge 1, SMILES [H+]
- ADP (MNXM40333; chebi:456216), C10H12N5O10P2, charge -3, SMILES NC1=NC=NC2=C1N=CN2[C@@H]1O[C@H](COP(=O)([O-])OP(=O)([O-])[O-])[C@@H](O)[C@H]1O
- cefoperazone (MNXM736483; chebi:3493), C25H27N9O8S2, charge 0, SMILES CCN1CCN(C(=O)N[C@@H](C(=O)N[C@@H]2C(=O)N3C(C(=O)O)=C(CSC4=NN=NN4C)CS[C@H]23)C2=CC=C(O)C=C2)C(=O)C1=O
- phosphate (MNXM9; chebi:43474), HO4P, charge -2, SMILES [H]OP(=O)([O-])[O-]
- ATP (MNXM3; chebi:30616), C10H12N5O13P3, charge -4, SMILES NC1=NC=NC2=C1N=CN2[C@@H]1O[C@H](COP(=O)([O-])OP(=O)([O-])OP(=O)([O-])[O-])[C@@H](O)[C@H]1O
- H2O (WATER; mnx:WATER), H2O, charge 0, SMILES [H]O[H]

The same reaction in each source database:
- MetaCyc: ATP [inside] + cefoperazone [inside] + H2O [inside] => ADP [inside] + cefoperazone [outside] + phosphate [inside] + H+ [inside]
- ModelSEED: H2O [inside] + ATP [inside] + Cefoperazone [inside] = ADP [inside] + Phosphate [inside] + H+ [inside] + Cefoperazone [outside]

Names: ABC-type xenobiotic transporter
EC numbers: 7.6.2.2 (ABC-type xenobiotic transporter)
Source identifiers: MetaCyc TRANS-RXN-366, ModelSEED rxn45025
MetaNetX MNXR186058
